Ergot Alkaloids
Sus scrofa, Comparative Toxicogenomics Database, MeSH D004876

Ergot Alkaloids results in increased expression of mRNA:
- CLDN3, CLDN4 (PMID 29723978)

Effects on cell and tissue processes:
- Ergot Alkaloids results in decreased intestinal epithelial structure maintenance, in Jejunum, Intestinal Mucosa (PMID 29723978)
- Ergot Alkaloids results in increased positive regulation of apoptotic process, in Liver, Hepatocytes (PMID 29723978)
- Ergot Alkaloids results in increased positive regulation of cell death, in Jejunum, Goblet Cells (PMID 29723978)
- Ergot Alkaloids results in increased positive regulation of cellular extravasation, in Liver, Leukocytes (PMID 29723978)
- Ergot Alkaloids results in increased positive regulation of necrotic cell death, in Liver, Hepatocytes (PMID 29723978)
